Alleles of AGT and HIF1A gene affect the risk of hypertension in plateau residents
The alleles of AGT and HIF1A gene affect the risk of hypertension in plateau residents. Zongjin Li, et al. Exp Biol Med (Maywood). 2022 Feb;247(3):237-245. PMC8851529, F5

The metabolic pathway maps of the HIF-1 signaling. The figure shows the process of HIF-1 signaling pathway in regulating human oxygen homeostasis, in which HIF1A gene plays an important role. (A color version of this figure is available in the online journal.)

Text mining of the figure suggests these Homo sapiens genes: TLR4, MTOR, STAT3, PDK1, EIF4E, VHL, CUL2, EPO, TF, TFRC, EGF, EDN1, HMOX1, PFKL, GAPDH, ALDOA
